Neuroprotective Activities of Curcumin in Parkinson’s Disease: A Review of the Literature
Neuroprotective Activities of Curcumin in Parkinson’s Disease: A Review of the Literature. Eslam El Nebrisi. Int J Mol Sci. 2021 Oct;22(20):11248. PMC8537234, F4

Hypothetical model of Ca2+-dependent cell survival mechanism. Curcumin modulate α7-nAChR allosterically allowing more Ca2+ entry into the cell as depicted from the electrophysiological recording. Increase in intracellular Ca2+ concentration will lead to a cascade of events in dopaminergic neurons (from left to right): Facilitation of dopamine release from synaptic vesicles. Activation of ERK by PKA and/or CaMK, upregulate CREB protein, increase tyrosine hydroxylase activity, and activate dopamine release. JAK2/STAT3 signaling pathway leads to inhibition of NF-kB translocation via PKB activation. Increase in IC Ca2+ attenuates inflammatory response in immune cells activating protein kinase C, PKC appears to activate downstream signaling PI3K/AKT pathways that promotes Nrf-2 translocation resulting in modulation of cell survival proteins; Bcl-2 and caspase.

Candidate Homo sapiens genes, from OCR of the figure and alias matching: TBC1D23, FGFR3, PRKAR1A, PRKAR1B, PRKAR2A, PRKAR2B, PRKACA, PRKACB, PRKACG, EPHB2, MAPK1, MAPK3, TH, CAMK4, CAMK2G, CAMK1, CAMK1D, CAMK1G, CAMK2A, CAMK2B, CAMK2D, CREB1, CREB3, CREB5, CREB3L1, CREB3L2, CREB3L3, CREB3L4, CREM, ATF1, ATF2, CHRNA4, JAK2, SOAT1, STAT1, STAT2, STAT3, STAT4, STAT6, STAT5A, STAT5B, AKT1, PTK2B, NFKB1, RELA, RELB, REL, NFKB2, PRRT2, PRKCA, PRKCB, PRKCD, PRKCE, PRKCG, PRKCH, PRKCI, PRKCQ, PRKCZ, PRKD3, PIK3CA, PIK3CB, PIK3CD, PIK3CG, PIK3R3, PIK3R4, PIK3R5, PIK3R6, PIK3R1, PIK3R2, AKT2, AKT3, NFE2L2, CASP1, CASP2, CASP4, CASP5, CASP6, CASP8, CASP9, CASP10, CASP12, CASP14, CASP3, CASP7, TBC1D1
